Compound: Gla protein precursor
KEGG compound C06247
Also called: Peptidyl-glutamate

Properties
Formula: C6H8N2O4R2

Reactions
Gla protein + Vitamin K1 epoxide + H2O <=> Gla protein precursor + Phylloquinol + CO2 + Oxygen (R05144, EC 4.1.1.90)
2,3-Epoxymenaquinone + Gla protein + H2O <=> Menaquinol + Gla protein precursor + CO2 + Oxygen (R09991, EC 4.1.1.90)

Comment
Generic compound in reaction hierarchy

Cross-references
PubChem: 8486
ChEBI: 5367
